FLRT3
Organism: Homo sapiens
Protein name: Leucine-rich repeat transmembrane protein FLRT3

Ligands in cell-cell communication lists:
SLIT1 (Slit homolog 1 protein): listed by CellTalkDB, LIANA consensus, NicheNet v2; PMID 24560577
FLRT3 (Leucine-rich repeat transmembrane protein FLRT3): listed by CellChatDB v2, ConnectomeDB2025; FLRT signalling; cell-cell contact; inferred from the human pair; PMID 27091502, 16440004, 25374360
UNC5C (Netrin receptor UNC5C): listed by Cellinker (via LIANA), ConnectomeDB2025; inferred from the human pair; PMID 26633812
UNC5A (Netrin receptor UNC5A): listed by ConnectomeDB2025; inferred from the human pair; PMID 26633812
UNC5B (Netrin receptor UNC5B): listed by ConnectomeDB2025; most lists have ligand and receptor the other way round; inferred from the human pair; PMID 26633812
UNC5D (Netrin receptor UNC5D): listed by ConnectomeDB2025; most lists have ligand and receptor the other way round; inferred from the human pair; PMID 26633812